Sox15: innate immunity interactions
Curated in InnateDB. Organism: Mus musculus.

Complex of 291 interactors (physical association; G3bp1 rna, Mug1 rna, Sepsecs rna, Kif24 rna, Rtn3 rna, Tmem210 rna, Bpifb5 rna, Bcas1 rna, Mamld1 rna, 4933411K16Rik rna, Mfge8 rna, Tead3 rna, Cope rna, P4htm rna, Dnttip1 rna, Rab11fip2 rna, Dnajc10 rna, Src rna, Fbxo28 rna, Fstl4 rna, Mrpl15 rna, Zc3h10 rna, Mob3b rna, Mt4 rna, Bdkrb1 rna, Hmox1 rna, 6030452D12Rik rna, Ubr3 rna, Ikbke rna, Ctnna1 rna, Dcaf7 rna, Kndc1 rna, Camk1g rna, Dcaf5 rna, Hira rna, Ranbp2 rna, Kpnb1 rna, Mink1 rna, BC025446 rna, 1700019G17Rik rna, Ddx17 rna, Taar9 rna, Pgf rna, Mapk8ip2 rna, Rps2 rna, Slc25a4 rna, Chid1 rna, Slc25a1 rna, Pycrl rna, Tmprss3 rna, Gm6460 rna, Draxin rna, Tnxb rna, Fus rna, Rangap1 rna, Stk17b rna, Gtpbp6 rna, Fgfr4 rna, Miox rna, 2310061C15Rik rna, Tnrc6c rna, Nlrc5 rna, Epn1 rna, Dlst rna, Neu1 rna, Asb13 rna, Rere rna, Luc7l2 rna, Srsf1 rna, Ccnc rna, Ebf4 rna, Chd4 rna, Mknk2 rna, Hadh rna, Scarf2 rna, 2310036O22Rik rna, Acsf2 rna, Cxcr4 rna, Ddi2 rna, Mtch2 rna, Zfp692 rna, Ifngr2 rna, March6 rna, Rundc3a rna, Snhg3 rna, Kpna2 rna, Sox15 rna, BC005537 rna, Hdac10 rna, Pcsk7 rna, Npm3 rna, Pfkl rna, Gabarap rna, Serpina10 rna, Ddx51 rna, Sdk2 rna, Csnk1g2 rna, Pi4ka rna, Rnf115 rna, Sumo3 rna, Gnpat rna, Masp2 rna, Tbrg4 rna, Vamp2 rna, Sdf2l1 rna, Alg9 rna, Cth rna, Parvg rna, Tssk5 rna, Sh3rf1 rna, Zranb2 rna, Sec24c rna, Recql5 rna, Psmd6 rna, Parl rna, Rsl24d1 rna, Rnf5 rna, Mdn1 rna, Rab4b rna, Rexo1 rna, Thumpd3 rna, Atp13a2 rna, Pou2af1 rna, Timm23 rna, Chd3 rna, Tmbim6 rna, Ifrd2 rna, Srsf5 rna, Gnas rna, Smg5 rna, Hnrnpab rna, Mal rna, Pex19 rna, Srpr rna, Rnf4 rna, Olfr1163 rna, Traf2 rna, Bap1 rna, Aspa rna, Shisa5 rna, Acaca rna, Ddx50 rna, Olfr684 rna, Rbx1 rna, Coq6 rna, Dtnb rna, Eif4g1 rna, Morc2a rna, Opn5 rna, Anapc2 rna, Lrrc33 rna, Rabggtb rna, Pdia6 rna, Tcf3 rna, Glt8d1 rna, Wdr61 rna, Inhbb rna, Adnp2 rna, Ilf3 rna, Ubp1 rna, Ranbp3 rna, R3hdm1 rna, Mcm7 rna, Xrn2 rna, Hiat1 rna, Mcm4 rna, Pa2g4 rna, P2rx4 rna, Dand5 rna, Slc29a1 rna, Elovl1 rna, Ccna2 rna, Rbm38 rna, Dtymk rna, Appbp2 rna, ORF61 rna, Mef2d rna, Mkrn1 rna, Tkt rna, Ddx49 rna, Dgkz rna, Amy1 rna, Nat10 rna, Ankzf1 rna, Cabin1 rna, Ptp4a2 rna, Lactb2 rna, Pml rna, Imp3 rna, Polr2d rna, Bst2 rna, Emd rna, 2010204K13Rik rna, D4Wsu53e rna, Lrrc71 rna, Rcl1 rna, Arhgap23 rna, Ahcy rna, Bhlhe40 rna, Cyb5r1 rna, Bag3 rna, Ivns1abp rna, Lphn1 rna, Ak2 rna, Spcs3 rna, Tug1 rna, Nedd8 rna, B4galt1 rna, Pitpnm2 rna, 2410001C21Rik rna, Actc1 rna, Rasal1 rna, Rnf123 rna, TDPOZ1 rna, 1300001I01Rik rna, Xrcc6bp1 rna, Rer1 rna, Cyb5b rna, Pcnp rna, Stmn1 rna, Nup62 rna, Gna11 rna, Ncapd2 rna, Dpp7 rna, Vipas39 rna, Arfgap1 rna, Cd72 rna, Mll2 rna, Klhdc2 rna, Mll3 rna, Rmnd1 rna, 2810008D09Rik rna, Wdr77 rna, Slc35c2 rna, Tlk2 rna, Pdcd6 rna, Irf3 rna, Rgl2 rna, Rrnad1 rna, Clk1 rna, BC005624 rna, Zcchc17 rna, Fermt3 rna, Dync1li1 rna, Ing4 rna, Ace rna, Mettl22 rna, Tef rna, Dnaja3 rna, Pafah1b3 rna, Pdcd11 rna, Atp2a1 rna, Sall1 rna, Ctsa rna, Atg4d rna, Rbm6 rna, Slc25a12 rna, Psmb7 rna, Dctn2 rna, Ino80 rna, Chtop rna, Fbxl3 rna, Bmi1 rna, Csnk1d rna, Arl1 rna, Clcn4-2 rna, Tuba3a rna, Oxct1 rna, Trim25 rna, Tbc1d23 rna, Pnp rna, Mbtd1 rna, Trim11 rna, Akt3 rna, Kif1c rna, Prpsap1 rna, Smap2 rna, Larp1 rna, Olfr456 rna, Supt4h1 rna, Spata2 rna, Uhrf1bp1l rna, Sae1 rna). rna immunoprecipitation, B cell, spleen, PMID 23553835